Organism: Homo sapiens

Receptors in cell-cell communication lists:
AR (Androgen receptor): listed by OmniPath ligrecextra

Ligand: SRD5A2
Protein name: 3-oxo-5-alpha-steroid 4-dehydrogenase 2